ADSL (HGNC:291)
Organism: Homo sapiens
Type: Gene Ontology causal activity model
Gene products: ADSL

Activities:
1. N6-(1,2-dicarboxyethyl)AMP AMP-lyase (fumarate-forming) activity, enabled by ADSL [PMID 19405474]